Follitropin delta (USAN)
KEGG drug D06400
Also called: Follitropin delta (genetical recombination) (JAN); Follitropin alfa/beta; Follistim (TN); Gonal-F (TN)

Properties:
  Component: Follitropin alfa (genetical recombination), Follitropin beta (genetical recombination)

Efficacy:
  Ovulation inducing agent, Follicle stimulating hormone receptor agonist

Targets:
  FSHR

Pathways of the targets:
  Neuroactive ligand-receptor interaction (hsa04080)
  Ovarian steroidogenesis (hsa04913)

Interactions:
  Drug interaction

Classification:
  Anatomical Therapeutic Chemical (ATC) classification > G GENITO URINARY SYSTEM AND SEX HORMONES > G03 SEX HORMONES AND MODULATORS OF THE GENITAL SYSTEM > G03G GONADOTROPINS AND OTHER OVULATION STIMULANTS > G03GA Gonadotropins > G03GA10 Follitropin delta
  Therapeutic category of drugs in Japan > 2  Agents affecting individual organs > 24  Hormones > 241  Pituitary hormone preparations > 2413  Gonadotropic hormones
  Target-based classification of drugs > G Protein-coupled receptors > Rhodopsin family > Follicle stimulating hormone > FSHR
  New drug approvals in Europe [br08329.html] > European public assessment reports (EPAR) authorised medicine
  New drug approvals in Japan [br08318.html] > Drugs with new active ingredients

Comment:
  Consists of Follitropin alfa and Follitropin beta
  Development of multiple follicles and pregnancy in ovulatory women undergoing assisted reproductive technology
  Therapeutic category: 2413
  ATC code: G03GA10
  Product: D06400<JP>

Cross-references:
  CAS: 146479-72-3
  PubChem: 47208057
